YBP1 (SGD:S000000420)
GO-CAM causal activity model. Organism: Saccharomyces cerevisiae S288C.

Other statements:
- YBP1 (located in cytoplasm) [high throughput direct assay: PMID 14562095]